A mathematical model

Compartments: cell (size 1) GO:0005623

Species
- x0: initial 1; InterPro IPR006210. x0(t) and y0(t) are the signal functions. The authors assume the network only receives one of the two signals at a time. Thus, if x0(t) is postive for some duration of time, then y0(t) is identically zero, and visa versa.
- x1: initial 0; InterPro IPR003527
- x2: initial 0
- y0: initial 0; InterPro IPR002072. x0(t) and y0(t) are the signal functions. The authors assume the network only receives one of the two signals at a time. Thus, if y0(t) is postive for some duration of time, then x0(t) is identically zero, and visa versa.
- y2: initial 0

Reactions
1. x0 activates x1: (nothing) => x1
   modifier: x0 (raises the rate)
   rate = compartment_0000001 * a1 * x0
   GO:0032147, GO:0045860
2. y0 activates x1: (nothing) => x1
   modifier: y0 (raises the rate)
   rate = compartment_0000001 * b1 * y0
   GO:0032147, GO:0045860
3. x1 activates x2: (nothing) => x2
   modifier: x1 (raises the rate)
   rate = compartment_0000001 * x1 * a2
   GO:0032147, GO:0045860
4. x1 activates y2: (nothing) => y2
   modifier: x1 (raises the rate)
   rate = compartment_0000001 * x1 * b2
   GO:0032147, GO:0045860
5. x1 deactivation: x1 => (nothing)
   rate = compartment_0000001 * d1 * x1
   GO:0006469
6. x2 deactivation: x2 => (nothing)
   rate = compartment_0000001 * d2x * x2
   GO:0006469
7. y2 deactivation: y2 => (nothing)
   rate = compartment_0000001 * d2y * y2
   GO:0006469

Parameters
a1 = 1; a2 = 2; b1 = 2; b2 = 1; d1 = 2; d2x = 1; d2y = 1

Events
- event_0000001: when time > 1, set x0 = 0
- : when time > 1, set y0 = 0

This is komarova2 (SBML model, repository ICB-DCM/solverstudy).